MNXR119627: reaction in the MetaNetX namespace

Reaction: GDP-D-erythro-alpha-D-gluco-octose + diphosphate = GTP + D-erythro-alpha-D-gluco-octopyranose1-phosphate + H(+)
Mass and charge balanced.
Compounds:
- GDP-D-erythro-alpha-D-gluco-octose (MNXM1100735; metacycM:CPD-17019), C18H27N5O18P2, charge -2, SMILES NC1=NC2=C(N=CN2[C@@H]2O[C@H](COP(=O)([O-])OP(=O)([O-])O[C@H]3O[C@H]([C@H](O)[C@H](O)CO)[C@@H](O)[C@H](O)[C@H]3O)[C@@H](O)[C@H]2O)C(=O)N1
- diphosphate (MNXM11; chebi:33019), HO7P2, charge -3, SMILES [H]OP(=O)([O-])OP(=O)([O-])[O-]
- GTP (MNXM1103553; chebi:37565), C10H12N5O14P3, charge -4, SMILES NC1=NC2=C(N=CN2[C@@H]2O[C@H](COP(=O)([O-])OP(=O)([O-])OP(=O)([O-])[O-])[C@@H](O)[C@H]2O)C(=O)N1
- D-erythro-alpha-D-gluco-octopyranose1-phosphate (MNXM148182; metacycM:CPD-17018), C8H15O11P, charge -2, SMILES O=P([O-])([O-])O[C@H]1OC([C@H](O)[C@H](O)CO)[C@@H](O)[C@H](O)[C@H]1O
- H(+) (MNXM1; mnx:PROTON), H, charge 1, SMILES [H+]
EC numbers: 2.7.7

The same reaction in each source database:
- MetaCyc RXN-15795: D-erythro-alpha-D-gluco-octopyranose1-phosphate + GTP + H+ => GDP-D-erythro-alpha-D-gluco-octose + diphosphate
- ModelSEED rxn46973: GTP + D-erythro-D-gluco-octose alpha-1-phosphate = PPi + GDP-D-alpha-D-octose
